Target: TOP2A
Organism: Homo sapiens
Identifier: P11388
Protein name: DNA topoisomerase 2-alpha

Regulation collected from pathway and interaction resources:
CSNK2A1 (Casein kinase II subunit alpha) activates (majority of sources) or inhibits TOP2A [HPRD, HPRD-phos, PhosphoNetworks, PhosphoPoint, PhosphoSite, SIGNOR, iPTMnet, phosphoELM; PMID 10942766, 11940573, 16565220, 16964243, 17287340, 18452278, 18669648, 18691976, 18767875, 19007248, 19651622, 19664994, 19664995, 19691289, 20058876, 20068231, 7961967, 8939955, 9804834, 15302935, 17081983, 7499337, 9761967, 19098900, 21254166]
CDK1 (Cyclin-dependent kinase 1) acts on TOP2A [HPRD, HPRD-phos, PhosphoPoint, PhosphoSite, SIGNOR, iPTMnet, phosphoELM; PMID 12569090, 16565220, 16964243, 17287340, 17924679, 18452278, 18669648, 18691976, 18767875, 19007248, 19413330, 19415658, 19651622, 19664994, 19664995, 19691289, 20058876, 20068230, 20068231, 7635160, 15302935, 17081983]
PLK1 (Serine/threonine-protein kinase PLK1) activates TOP2A [HINT, HPRD, PhosphoSite, REACH, SIGNOR, iPTMnet, phosphoELM; PMID 18695677, 20624918, 11699638, 18062778, 18171681, 19098900, 29915179, 7499337, 7961967, 8939955, 25328138]
PRKCB (Protein kinase C beta type) activates TOP2A [BEL-Large-Corpus, HPRD, HPRD-phos, PhosphoPoint, PhosphoSite, SIGNOR, iPTMnet, phosphoELM; PMID 12569090, 18691976, 19007248, 19691289, 7499337, 11940573, 17081983, 8939955, 96081879, 9804834, 15212693]
CSNK2A2 (Casein kinase II subunit alpha') acts on TOP2A [HPRD, PhosphoPoint, PhosphoSite, phosphoELM; PMID 11940573, 15302935, 16565220, 17081983, 7499337, 7961967, 8939955, 9761967, 9804834]
MAPK3 (Mitogen-activated protein kinase 3) acts on TOP2A [HPRD, PhosphoNetworks, PhosphoSite, iPTMnet, phosphoELM; PMID 12569090, 15302935, 16565220, 16964243, 17081983, 7635160, 20797634, 21254166, 30871006]
PRKCA (Protein kinase C alpha type) acts on TOP2A [HPRD, HPRD-phos, NetworKIN, PhosphoPoint, PhosphoSite, iPTMnet, phosphoELM; PMID 12569090, 18691976, 19007248, 19691289, 7499337, 17081983, 17570479, 96081879]
MAPK1 (Mitogen-activated protein kinase 1) acts on TOP2A [BEL-Large-Corpus, HPRD, PhosphoNetworks, PhosphoSite, iPTMnet, phosphoELM; PMID 12569090, 15302935, 16565220, 16964243, 17081983, 7635160, 15212693]
PRKCG (Protein kinase C gamma type) activates TOP2A [HPRD, HPRD-phos, PhosphoPoint, PhosphoSite, SIGNOR, iPTMnet, phosphoELM; PMID 12569090, 18691976, 19007248, 19691289, 7499337, 17081983, 96081879]
CSNK2A1+CSNK2B complex activates TOP2A [SPIKE; PMID 12396231, 15951851, 17212588, 19387551]
NFYA+NFYB+NFYC complex activates TOP2A [SPIKE; PMID 10660616, 11514576, 12149265]
PLK3 (Serine/threonine-protein kinase PLK3) activates TOP2A [HPRD, PhosphoSite, SIGNOR, dbPTM, iPTMnet, phosphoELM; PMID 18062778, 17081983, 18669648]
UHRF1 (E3 ubiquitin-protein ligase UHRF1) activates TOP2A [SPIKE; PMID 10646863, 12530060]
ATR (Serine/threonine-protein kinase ATR) acts on TOP2A [SPIKE; PMID 17478428]
CUL1+FBXW7+SKP1 complex inhibits TOP2A [SIGNOR; PMID 21254166]
GSK3B (Glycogen synthase kinase-3 beta) inhibits TOP2A [HPRD, PhosphoSite, SIGNOR, iPTMnet, phosphoELM; PMID 21254166]
PRKCD (Protein kinase C delta type) acts on TOP2A [HPRD, IntAct, PhosphoSite, phosphoELM; PMID 16611985]
TDP2 (Tyrosyl-DNA phosphodiesterase 2) inhibits TOP2A [SPIKE; PMID 21030584]
Signalling regulators without a cited paper, each acts on TOP2A: CDC7 [PhosphoSite]; MAPK12 [iPTMnet]; PRKCE [HPRD, PhosphoSite, phosphoELM]
Signalling regulators without a cited paper, each activates TOP2A: TP63 [Wang]
ATF1 (Cyclic AMP-dependent transcription factor ATF-1) induces transcription of TOP2A [RegNetwork, TRED, TRRUST, DoRothEA confidence A; PMID 12104051]
E2F1 (Transcription factor E2F1) induces transcription of TOP2A [ARACNe-GTEx, RegNetwork, TRED, TRRUST, DoRothEA confidence A; PMID 11313881]
ESR1 (Estrogen receptor) regulates transcription of TOP2A [HTRIdb; PMID 18414489]
NFYA+NFYB+NFYC complex induces transcription of TOP2A [SIGNOR; PMID 25328138]
NFYB (Nuclear transcription factor Y subunit beta) represses transcription of TOP2A [ENCODE-proximal, ExTRI, NTNU.Curated; PMID 21252292]
UHRF1 (E3 ubiquitin-protein ligase UHRF1) regulates transcription of TOP2A [TRRUST; PMID 10646863]
YBX1 (Y-box-binding protein 1) induces transcription of TOP2A [TRRUST, DoRothEA confidence D; PMID 10597187]
Transcription factors without a cited paper, each regulates transcription of TOP2A: CEBPA, E2F4 [PAZAR, RegNetwork, TRED, DoRothEA confidence A]
hsa-miR-30c-2* targets the mRNA of TOP2A [miRTarBase; PMID 37818158]
50729 inhibits TOP2A [SIGNOR; PMID 18258442]
Small molecules without a cited paper, each acts on TOP2A: 134019, 2179, 30323, 3035016, 31703, 3385, 36314, 36462, 41867, 4212, 42890, 451415, 454216, 457193, 5978, 86289437 [CancerDrugsDB]
Phosphorylation at Ser29 by PRKCA [HPRD, KEA, PhosphoSite, phosphoELM; PMID 12569090, 18691976, 19007248, 19691289, 7499337, 17081983, 17570479, 96081879]; PRKCB [HPRD, KEA, PhosphoSite, SIGNOR, phosphoELM; PMID 12569090, 18691976, 19007248, 19691289, 7499337, 17081983, 96081879]; PRKCG [HPRD, KEA, PhosphoSite, SIGNOR, phosphoELM; PMID 12569090, 18691976, 19007248, 19691289, 7499337, 17081983, 96081879]; PRKCD [HPRD, PhosphoSite, phosphoELM]; PRKCE [HPRD, PhosphoSite, phosphoELM]
Phosphorylation at Ser1213 by CDK1 [HPRD, KEA, PhosphoSite, phosphoELM; PMID 12569090, 16565220, 16964243, 18452278, 18669648, 18691976, 19007248, 19415658, 19651622, 19664995, 19691289, 20058876, 20068230, 20068231, 7635160, 15302935, 17081983]; MAPK3 [HPRD, KEA, PhosphoNetworks, PhosphoSite, phosphoELM; PMID 12569090, 15302935, 16565220, 16964243, 17081983, 7635160]; MAPK1 [HPRD, KEA, PhosphoNetworks, PhosphoSite, phosphoELM; PMID 12569090, 15302935, 16565220, 16964243, 17081983, 7635160]; CDC7 [PhosphoSite]
Phosphorylation at Ser1247 by CDK1 [HPRD, KEA, PhosphoSite, SIGNOR, phosphoELM; PMID 12569090, 16565220, 17287340, 17924679, 18452278, 18669648, 18691976, 18767875, 19007248, 19413330, 19415658, 19651622, 19664994, 19664995, 19691289, 20058876, 20068231, 7635160, 15302935, 17081983]; MAPK3 [HPRD, KEA, PhosphoSite, phosphoELM; PMID 12569090, 15302935, 16565220, 17081983, 7635160]; MAPK1 [HPRD, KEA, PhosphoSite, phosphoELM; PMID 12569090, 15302935, 16565220, 17081983, 7635160]
Phosphorylation at Ser1337 by PLK1 [HPRD, PhosphoSite, REACH, SIGNOR, phosphoELM; PMID 18171681, 25328138]
Phosphorylation at Thr1343 by CSNK2A1 [HPRD, KEA, PhosphoNetworks, PhosphoSite, SIGNOR, phosphoELM; PMID 11940573, 18452278, 18669648, 19651622, 20068231, 8939955, 9804834, 17081983, 7499337]; PRKCB [BEL-Large-Corpus, HPRD, KEA, PhosphoSite, phosphoELM; PMID 11940573, 17081983, 7499337, 8939955, 9804834, 15212693]; CSNK2A2 [HPRD, KEA, PhosphoSite, phosphoELM; PMID 11940573, 17081983, 7499337, 8939955, 9804834]; PLK3 [HPRD, PhosphoSite, SIGNOR, dbPTM, phosphoELM; PMID 18062778, 17081983, 18669648]; PLK1 [HPRD, PhosphoSite, phosphoELM]
Phosphorylation at Ser1354 by CDK1 [HPRD, KEA, PhosphoSite, SIGNOR, phosphoELM; PMID 12569090, 16565220, 18452278, 18669648, 19007248, 19651622, 19691289, 20068231, 7635160, 15302935, 17081983]; MAPK1 [BEL-Large-Corpus, HPRD, KEA, PhosphoNetworks, PhosphoSite, phosphoELM; PMID 12569090, 15302935, 16565220, 17081983, 7635160, 15212693]; MAPK3 [HPRD, KEA, PhosphoNetworks, PhosphoSite, phosphoELM; PMID 12569090, 15302935, 16565220, 17081983, 7635160]
Phosphorylation at Ser1361 by CDK1 [HPRD, KEA, PhosphoSite, SIGNOR, phosphoELM; PMID 12569090, 7635160]; MAPK3 [HPRD, KEA, PhosphoSite, phosphoELM; PMID 12569090, 7635160]; MAPK1 [HPRD, KEA, PhosphoNetworks, PhosphoSite, phosphoELM; PMID 12569090, 7635160]; GSK3B [HPRD, PhosphoSite, SIGNOR, phosphoELM; PMID 21254166]
Phosphorylation at Ser1365 by CSNK2A1 [HPRD, PhosphoSite, SIGNOR; PMID 21254166]
Phosphorylation at Ser1377 by CSNK2A1 [HPRD, KEA, PhosphoNetworks, PhosphoSite, SIGNOR, phosphoELM; PMID 16964243, 17287340, 18452278, 18669648, 18691976, 18767875, 19007248, 19651622, 19664994, 19664995, 19691289, 20058876, 20068231, 7961967, 15302935, 17081983, 9761967]; CSNK2A2 [HPRD, KEA, PhosphoSite, phosphoELM; PMID 15302935, 17081983, 7961967, 9761967]
Phosphorylation at Ser1393 by CDK1 [HPRD, KEA, PhosphoSite, SIGNOR, phosphoELM; PMID 12569090, 16565220, 18452278, 18669648, 19007248, 19651622, 20068231, 7635160, 17081983]; MAPK1 [BEL-Large-Corpus, HPRD, KEA, PhosphoNetworks, PhosphoSite, phosphoELM; PMID 12569090, 16565220, 17081983, 7635160, 15212693]; MAPK3 [HPRD, KEA, PhosphoNetworks, PhosphoSite, phosphoELM; PMID 12569090, 16565220, 17081983, 7635160]
Phosphorylation at Ser1469 by CSNK2A1 [HPRD, KEA, PhosphoSite, phosphoELM; PMID 10942766, 18452278, 18669648, 19651622, 19691289, 20068231]
Phosphorylation at Ser1525 by CSNK2A1 [HPRD, KEA, PhosphoNetworks, PhosphoSite, SIGNOR, phosphoELM; PMID 16565220, 16964243, 18452278, 18669648, 19007248, 19651622, 20068231, 7961967, 17081983, 9761967, 19098900]; CSNK2A2 [HPRD, KEA, PhosphoSite, phosphoELM; PMID 16565220, 17081983, 7961967, 9761967]; PLK1 [HPRD, PhosphoSite, REACH, SIGNOR, phosphoELM; PMID 18171681, 19098900, 25328138]; CDC7 [PhosphoSite]
Binding partners, no direction known: CAD [Cui2007, Wang]; CTNNB1 [Lit-BM-17, SPIKE; PMID 16230076, 17983804]; DHX9 [BioGRID, HPRD; PMID 12711669, 15034300]; HDAC1 [HPRD, Lit-BM-17; PMID 11136718, 11062478]; HMGB1 [Cui2007, Wang]; JUN [HINT, HPRD, Lit-BM-17; PMID 25609649, 8387155]; PIN1 [HPRD, InnateDB, SPIKE; PMID 11940573, 16713569, 19377505]; SUMO1 [HINT, HPRD; PMID 10862613, 19596686, 12832072]; TOP1 [HINT, SPIKE; PMID 15848144, 35271311, 17145710]; TOP2B [BioGRID, HINT, HPRD; PMID 8710863, 35271311]; TP53 [HPRD, SPIKE; PMID 10666337, 16713569, 19377505]; ZNF451 [BioGRID, HINT; PMID 37047518, 33961781, 35271311]

Intercellular roles and location: intracellular, receptor